Pathway figure: Comparing Redox and Intracellular Signalling Responses to Cold Plasma in Wound Healing and Cancer
Paper: Comparing Redox and Intracellular Signalling Responses to Cold Plasma in Wound Healing and Cancer. Adrian I. Abdo, et al. Curr Issues Mol Biol. 2024 May;46(5). PMC11120013, F5
Automatic matches of the figure's words to Homo sapiens gene names (unchecked): CP, PIK3CA, PIK3CB, PIK3CD, PIK3CG, PIK3R3, PIK3R4, PIK3R5, PIK3R6, PIK3R1, PIK3R2, GSK3A, GSK3B, AKT1, AKT2, AKT3, MAPK3, TP53, TP63, TP73, NFKB1, RELA, RELB, REL, NFKB2, CCND1, CCND2, CCND3, MTOR

Caption: Phosphoinositide 3-kinase (PI3K)/Akt/mammalian target of rapamycin (mTOR) pathway stimulation by CP leads to multifactorial stimulation of cell survival and proliferation by indirectly stimulating the β-catenin pathway (indicated by dashed green arrow), activating nuclear factor-kappa B (NFκB) via ERK1/2 and inhibiting p53
